Reaction: RNA-3'-phosphate:RNA ligase (cyclizing, GMP-forming)
KEGG reaction R10537

Equation:
GTP + RNA 3'-terminal-phosphate <=> GMP + Diphosphate + RNA terminal-2',3'-cyclic-phosphate

Compounds:
Diphosphate (C00013, H4P2O7)
GTP (C00044, C10H16N5O14P3)
GMP (C00144, C10H14N5O8P)
RNA 3'-terminal-phosphate (C03638, C10H18O13P2R2(C5H8O6PR)n)
RNA terminal-2',3'-cyclic-phosphate (C04312, C10H16O12P2R2(C5H8O6PR)n)

Substrate-product pairs:
RNA 3'-terminal-phosphate / RNA terminal-2',3'-cyclic-phosphate (RC00296)

Enzymes:
RNA 3'-terminal-phosphate cyclase (GTP) (EC 6.5.1.5)

Cross-references:
RHEA: 13972
